Amino acid metabolism

Organism: Gallus gallus
Source: Reactome R-GGA-372568; GO: amino acid metabolic process (GO:0006520)

Parent pathway: Metabolism
Child pathways:
- Arginine metabolism

Several intracellular transport processes and transamination reactions that are components of amino acid metabolism are also needed for gluconeogenesis. These reactions are listed here together with four reactions associated with arginine metabolism.

Steps, following the curated links (steps without a link are placed after those that make their inputs):

Reaction 1: aspartate + alpha-ketoglutarate (2-oxoglutarate) <=> oxaloacetate + glutamate
Mitochondrial GOT2 catalyzes the reversible transamination of aspartate and alpha-ketoglutarate (2-oxoglutarate) to form oxaloacetate and glutamate. The acrtive form of the enzyme is a homodimer, with one molecule of pyridoxal phosphate bound to each enzyme monomer (McPhalen et al. 1992).
Inputs: 2OG + L-Asp
Outputs: Glu + OA
Takes place in: mitochondrial matrix
Catalyst: GOT2 dimer, L-aspartate:2-oxoglutarate transaminase activity (EC 2.6.1.1)
Where:
  2OG = 2-oxoglutarate(2-)
  L-Asp = L-aspartate(1-)
  Glu = L-glutamate(1-)
  OA = oxaloacetate(2-)
  GOT2 dimer = complex of 2 PXLP-K272-GOT2
  PXLP-K272-GOT2: with N6-pyridoxal phosphate-L-lysine at 272
References, PMID: 1593633

Reaction 2: oxaloacetate + glutamate <=> aspartate + alpha-ketoglutarate (2-oxoglutarate)
Mitochondrial GOT2 catalyzes the reversible transamination of oxaloacetate and glutamate to form aspartate and alpha-ketoglutarate (2-oxoglutarate). The active form of the enzyme is a homodimer, with one molecule of pyridoxal phosphate bound to each enzyme monomer (Graf-Hausner et al. 1983; McPhalen et al. 1992).
Inputs: Glu + OA
Outputs: 2OG + L-Asp
Takes place in: mitochondrial matrix
Catalyst: GOT2 dimer, L-aspartate:2-oxoglutarate transaminase activity (EC 2.6.1.1)
References, PMID: 1593633, 6345546
Follows, from another pathway: Carboxylation of pyruvate to form oxaloacetate (in Gluconeogenesis)
Followed by: step 3
Leads on, in another pathway, to: Exchange of cytosolic malate for mitochondrial 2-oxoglutarate (in Gluconeogenesis)

Reaction 3: Exchange of cytosolic glutamate for mitochondrial aspartate
SLC25A12 and SLC25A13 each mediate the exchange of cytosolic aspartate and mitochondrial glutamate. Both transport proteins are localized in the inner mitochondrial membrane. No chicken transport proteins capable of mediating this reaction has been identified, although open reading frames capable of encoding a protein closely similar to authentic human SLC25A12 and SLC25A13 have been identified computationally in the ENSEMBL chicken gene set. This reaction is inferred from its human counterpart.
Inputs: L-Glu [cytosol] + L-Asp [mitochondrial matrix]
Outputs: Glu [mitochondrial matrix] + L-Asp [cytosol]
Catalyst: mitochondrial aspartate glutamate carrier [mitochondrial inner membrane], acidic amino acid transmembrane transporter activity
Where:
  L-Glu = L-glutamate(1-)
  mitochondrial aspartate glutamate carrier = any of SLC25A12 (Unknown), SLC25A13 (Unknown)
Followed by: step 6

Reaction 4: oxaloacetate + glutamate <=> aspartate + alpha-ketoglutarate (2-oxoglutarate)
Cytosolic GOT1 catalyzes the reversible transamination of oxaloacetate and glutamate to form aspartate and alpha-ketoglutarate (2-oxoglutarate). The active form of the enzyme is a homodimer, with one molecule of pyridoxal phosphate bound to each enzyme monomer (Shlyapnikov et al. 1979).
Inputs: OA + L-Glu
Outputs: 2OG + L-Asp
Takes place in: cytosol
Catalyst: GOT1 dimer, L-aspartate:2-oxoglutarate transaminase activity (EC 2.6.1.1)
Where:
  GOT1 dimer = complex of 2 PXLP-K258-GOT1
  PXLP-K258-GOT1: with N6-pyridoxal phosphate-L-lysine at 258
References, PMID: 499525

Reaction 5: Exchange of cytosolic 2-oxoadipate for mitochondrial 2-oxoglutarate
SLC25A21, the mitochondrial 2-oxodicarboxylate carrier, mediates the exchange of 2-oxoadipate and 2-oxoglutarate across the inner mitochondrial membrane. No chicken transport protein capable of mediating this reaction has been identified, although an open reading frame capable of encoding a protein closely similar to authentic human SLC25A21 has been identified computationally in the ENSEMBL chicken gene set. This reaction is inferred from its human counterpart.
Inputs: 2-OA [cytosol] + 2OG [mitochondrial matrix]
Outputs: 2OG [cytosol] + 2-OA [mitochondrial matrix]
Catalyst: SLC25A21 (Unknown) [mitochondrial inner membrane], alpha-ketoglutarate transmembrane transporter activity
Where:
  2-OA = 2-oxoadipate(2-)
Followed by: step 6

Reaction 6: aspartate + alpha-ketoglutarate (2-oxoglutarate) <=> oxaloacetate + glutamate
Cytosolic GOT1 catalyzes the reversible transamination of aspartate and alpha-ketoglutarate (2-oxoglutarate) to form oxaloacetate and glutamate. The active form of the enzyme is a homodimer, with one molecule of pyridoxal phosphate bound to each enzyme monomer (Shlyapnikov et al. 1979).
Inputs: 2OG + L-Asp
Outputs: OA + L-Glu
Takes place in: cytosol
Catalyst: GOT1 dimer, L-aspartate:2-oxoglutarate transaminase activity (EC 2.6.1.1)
References, PMID: 499525
Leads on, in another pathway, to: oxaloacetate + GTP => phosphoenolpyruvate + GDP + CO2 [cytosol] (in Gluconeogenesis)

Genes (sub-pathways included) (7): ASL1, ASL2, GOT1, GOT2, OTC, RCJMB04_23c2, Unknown